Organism: Pseudomonas aeruginosa PAO1
Location: Cytoplasm
General function: Amino acid transport and metabolism
Specific function: Specific function unknown

Reactions:
Pyruvic acid + L-Glutamic acid + L-Glutamate => Oxoglutaric acid + L-Alanine

Metabolites:
alpha-Ketoglutarate; L-Alanine; L-Glutamate; Oxoglutaric acid; Pyruvic acid

Gene Ontology:
Function: binding; catalytic activity; cofactor binding; pyridoxal phosphate binding; transferase activity; transferase activity, transferring nitrogenous groups
Process: biosynthetic process; metabolic process

Protein: Uncharacterized aminotransferase yfdZ (yfdZ, PA4715)